Pathway figure: The maternal structured-metadata encoder (MAE)
Paper: MIRF-Net: A Multimodal Data Fusion Framework for Intrapartum Fetal Risk Assessment. Yaosheng Lu, et al. Bioengineering (Basel). 2026 Apr;13(4). PMC13113337, F6

Caption: Schematic of the maternal structured-metadata encoder (MAE). Solid lines indicate the main embedding pathway used for multimodal fusion (x˜(m)→z(m)), whereas dashed lines denote the auxiliary reconstruction pathway during training (z(m)→x^(m))
